# Muplestim (USAN/INN)
KEGG drug D05090
Also called: Muplestim (genetical recombination) (JAN); Hemokine (TN)

## Properties
Formula: C670H1074N186O199S5
Exact mass: 15069.8242
Mol weight: 15079.16
Type: Peptide
Sequence: APMTQTTSLK TSWVNCSNMI DEIITHLKQP PLPLLDFNNL NGEDQDILME NNLRRPNLEA FNRAVKSLQN ASAIESILKN LLPCLPLATA APTRHPIHIK DGDWNEFRRK LTFYLKTLEN AQAQQTTLSL AIF

## Efficacy
Antineutropenic, Hematopoietic stimulant

## Targets
IL3RA (CD123)

## Pathways of the targets
Cytokine-cytokine receptor interaction (hsa04060)
JAK-STAT signaling pathway (hsa04630)
Hematopoietic cell lineage (hsa04640)

## Classification
Target-based classification of drugs > Cytokines and receptors > Cytokine receptors > Interleukin receptors > IL3RA (CD123)

## Comment
recombinant interleukin 3 (IL3)

## Cross-references
CAS: 148641-02-5
PubChem: 47206816
